CCDC83 (Homo sapiens): relations recorded in Comparative Toxicogenomics Database
Pathway Commons computed the links between genes from records about chemicals. Many just mean that two genes share a chemical or a treatment in the cited papers.

CCDC83 has its expression controlled by EGF [PMID 24758408].
CCDC83 is affected by 17beta-estradiol [PMID 24758408]; Arsenic [PMID 21291286, 25304211]; FR900359 [PMID 37730182]; S-(1,2-dichlorovinyl)-L-cysteine [PMID 35811015]; benzo[a]pyrene [PMID 27901495]; bisphenol A [PMID 31601247]; valproic acid [PMID 29154799].